Pathway figure: A model for action of DOX within key signaling pathways necessary for LTF
Paper: Doxorubicin Attenuates Serotonin-Induced Long-Term Synaptic Facilitation by Phosphorylation of p38 Mitogen-Activated Protein Kinase. Rong-Yu Liu, et al. J Neurosci. 2014 Oct 1;34(40):13289-13300. PMC4180468, F10
Possible Homo sapiens genes, matched automatically to the figure's text: HT, CREB1, EBP

Caption: Schematic of a model for action of DOX within key signaling pathways necessary for LTF. The model is adapted and simplified from the previous model of with the addition of the p38 MAPK pathway and the effects of DOX. p38 MAPK suppresses LTF via CREB2 activation. ERK plays a key role in the induction of LTF via inactivation of CREB2. 5-HT activates PKA and ERK and inhibits p38 MAPK, which in turn favors the expression of C/EBP and induction of LTF. DOX has dual effects on synaptic plasticity. It leads to activation of both p38 MAPK and ERK, at least in part, by inhibiting the expression of MKP1. The balance between p38 MAPK and ERK activation determines whether CREB2 is sufficiently inactivated for the expression of C/EBP. Arrows represent activation; balls represent inhibition.
